TTR (transthyretin)
Signalling relations curated in SPIKE. Organism: Homo sapiens.

Upstream: HNF4A regulates (effect not stated) TTR by transcription regulation [Krivan 2001, PMID 11544200]
Interacts with: AGER [PMID 16716307]; DDR1 (IP) [PMID 16169070]; CCNH (Y2H) [PMID 16169070]; MARK3 (IP) [PMID 16169070]; ST3GAL3 (IP) [PMID 16169070]; EEF1A1 (IP) [PMID 16169070]; GOLGA2 [PMID 17431395]; CCR5 (Y2H) [PMID 17145710]; VIM (IP) [PMID 16169070]; FEZ1 (IP) [PMID 16169070]; SETDB1 (IP) [PMID 16169070]; PHYHIP (IP) [PMID 16169070]; PIK3R4 (Y2H) [PMID 16169070]; HNRNPH3 (IP) [PMID 16169070]; HSPG2 (IP) [PMID 16713569]; ELP1 (IP) [PMID 16169070]; ATF4 (IP) [PMID 16189514]; GET4 (IP) [PMID 16169070]; LRP2 (IP) [PMID 16713569]; CHD3 (IP) [PMID 16169070]